RHEA:54408: 1-octadecanoyl-2-acetyl-sn-glycero-3-phosphocholine + H2O = 1-octadecanoyl-sn-glycero-3-phosphocholine + acetate + H(+)

Left side:
- 1-octadecanoyl-2-acetyl-sn-glycero-3-phosphocholine [1-stearoyl-2-acetyl-sn-glycero-3-phosphocholine]: CHEBI:75220; formula C28H56NO8P, charge 0; SMILES CCCCCCCCCCCCCCCCCC(=O)OC[C@H](COP(=O)([O-])OCC[N+](C)(C)C)OC(C)=O
- H2O [water]: CHEBI:15377; formula H2O, charge 0; SMILES O
Right side:
- 1-octadecanoyl-sn-glycero-3-phosphocholine [1-stearoyl-sn-glycero-3-phosphocholine]: CHEBI:73858; formula C26H54NO7P, charge 0; SMILES CCCCCCCCCCCCCCCCCC(=O)OC[C@@H](O)COP(=O)([O-])OCC[N+](C)(C)C
- acetate: CHEBI:30089; formula C2H3O2, charge -1; SMILES CC(=O)[O-]
- H(+) [hydron]: CHEBI:15378; formula H, charge 1; SMILES [H+]
Reaction SMILES (left to right): CCCCCCCCCCCCCCCCCC(=O)OC[C@H](COP(=O)([O-])OCC[N+](C)(C)C)OC(C)=O.[H]O[H]>>CCCCCCCCCCCCCCCCCC(=O)OC[C@@H](O)COP(=O)([O-])OCC[N+](C)(C)C.CC(=O)[O-].[H+]
Status: approved, chemically balanced.

Enzymes curated in Swiss-Prot (3 proteins, 3 organisms):
- Mus musculus (Mouse): Abhd3, Phospholipase ABHD3 (Q91ZH7; physiological direction left-to-right; experimental; PMID:21926997)
- Bos taurus (Bovine): ABHD3, Phospholipase ABHD3 (Q0VC00; physiological direction left-to-right; by similarity)
- Homo sapiens (Human): ABHD3, Phospholipase ABHD3 (Q8WU67; physiological direction left-to-right; by similarity)

Literature: PMID:21926997
